Organism: Homo sapiens

Complexes listed under this subunit:
- [this subunit] x2 [PDB; PDB:5wji, PDB:6b09, PDB:6x7u, PDB:5w6x, PDB:3mgm, PDB:5vy2, PDB:5w6z, PDB:6x7v]

Subunit: NUDT16